Reaction: Ceramide (homo sapiens) (MNXM1103817) + phosphatidylcholine(1+) (MNXM726687) = Diacylglycerol (homo sapiens) (MNXM738565) + Sm (D18:1/16:1), Sphingomyelin (MNXM744889)
Not balanced or not checked.

The same reaction in each source database:
- BiGG: Diacylglycerol (homo sapiens) + Sm (D18:1/16:1), Sphingomyelin = Ceramide (homo sapiens) + Phosphatidylcholine (homo sapiens)

Names: Sphingomyelin Synthase, Formation of Sm (D18:1/16:1)

Source identifiers: BiGG SMS3
MetaNetX MNXR162699
